MNXR178602: RXNQT-4148.c

Reaction: beta-D-hamamelose (MNXM491958) = 2-carboxy-D-arabinitol (MNXM735142)
Not balanced or not checked.
Compounds:
- beta-D-hamamelose (MNXM491958; chebi:28994), C6H12O6, charge 0, SMILES OC[C@]1(O)[C@H](O)OC[C@@H](O)[C@H]1O
- 2-carboxy-D-arabinitol (MNXM735142; chebi:58008), C6H11O7, charge -1, SMILES O=C([O-])[C@@](O)(CO)[C@H](O)[C@H](O)CO

The same reaction in each source database:
- ModelSEED rxn28905 (RXNQT-4148.c): hamamelose = 2-Carboxy-D-arabinitol
